MNXR137303: Lysophospholipase NTE1

Reaction: Lecithin (MNXM1107699) = acyl-acid (MNXM3895) + glycerophosphatidylcholine (MNXM6279)
Not balanced or not checked.
Compounds:
- Lecithin (MNXM1107699; seedM:cpd11624), C10H18NO8P*2, charge 0, SMILES [*]C(=O)OCC(COP(=O)([O-])OCC[N+](C)(C)C)OC([*])=O
- acyl-acid (MNXM3895; seedM:cpd16863)
- glycerophosphatidylcholine (MNXM6279; seedM:cpd16806)

The same reaction in each source database:
- ModelSEED rxn13040 (Lysophospholipase NTE1; NTE1): Lecithin = glycerophosphatidylcholine + acyl-acid
